A biochemical reaction

## Equation
Dimethylallyl diphosphate + Lycopene + H2O <=> Dihydroisopentenyldehydrorhodopin + Diphosphate

## Compounds
* H2O (C00001, H2O)
* Diphosphate (C00013, H4P2O7)
* Dimethylallyl diphosphate (C00235, C5H12O7P2)
* Lycopene (C05432, C40H56)
* Dihydroisopentenyldehydrorhodopin (C22058, C45H66O)

## Substrate-product pairs
* Lycopene / Dihydroisopentenyldehydrorhodopin (RC03572)

## Pathways
* Carotenoid biosynthesis (map00906)
* Metabolic pathways (map01100)
* Biosynthesis of secondary metabolites (map01110)

The reaction described above: dimethylallyl-diphosphate:all-trans-lycopene dimethylallyltransferase (hydrating, dihydroisopentenyldehydrorhodopin-forming)
KEGG reaction R12285

## Enzymes
* lycopene elongase/hydratase (dihydrobisanhydrobacterioruberin-forming) (EC 2.5.1.150)

## Orthologs
* lycopene elongase/hydratase (dihydrobisanhydrobacterioruberin-forming) (lyeJ, K20616)
